Reaction: ATP + IMP <-> ADP + IDP (SABIO-RK)

Homo sapiens: guanylate kinase (EC 2.7.4.8), GUK1 (Q16774). Source: Identification and isolation on a large scale of guanylate kinase from human erythrocytes. Effects of monophosphate nucleotides of purine analogs (PMID 5163075).
  - IMP + ATP => IDP + ADP; tissue erythrocyte; pH 7.5; concentration(ATP) 0.008 M, Km(IMP) 0.0013 M